Organism: Escherichia coli K-12 MG1655
EC: 1.1.1.79, 1.1.1.81, 1.1.1.215
Location: Cytoplasm (Probable)
General function: Involved in oxidoreductase activity, acting on the CH-OH group of donors, NAD or NADP as acceptor
Specific function: Catalyzes the NADPH-dependent reduction of glyoxylate and hydroxypyruvate into glycolate and glycerate, respectively. Can also reduce 2,5-diketo-D-gluconate (25DKG) to 5-keto-D- gluconate (5KDG), 2-keto-D-gluconate (2KDG) to D-gluconate, and 2- keto-L-gulonate (2KLG) to L-idonate (IA), but it is not its physiological function. Inactive towards 2-oxoglutarate, oxaloacetate, pyruvate, 5-keto-D-gluconate, D-fructose and L- sorbose. Activity with NAD is very low

Reactions
Gluconic acid + NADP <=> 2-Keto-D-gluconic acid + NADPH + Hydrogen ion + 2-Dehydro-D-gluconate
2,5-Diketo-D-gluconate + NADPH + Hydrogen ion => NADP + 5-Keto-D-gluconate
2-Keto-L-gluconate + Hydrogen ion + NADPH + 2-Dehydro-D-gluconate => NADP + L-Idonate
2 -Dehydro-L-gulonate + Hydrogen ion + NADH => Gluconic acid + NAD
2 -Dehydro-L-gulonate + Hydrogen ion + NADH => D-Galactonate + NAD
2 -Dehydro-L-gulonate + Hydrogen ion + NADPH => Gluconic acid + NADP
2 -Dehydro-L-gulonate + Hydrogen ion + NADPH => D-Galactonate + NADP

Pathways
Glyoxylate and dicarboxylate metabolism (ec00630); Metabolic pathways (eco01100); Microbial metabolism in diverse environments (ec01120); Pentose phosphate pathway (ec00030); Pyruvate metabolism (ec00620)

Metabolites
2,5-Diketo-D-gluconate; 2-Dehydro-D-gluconate; 5-Keto-D-gluconate; D-Galactonate; Gluconic acid; Glyceric acid; Glycolic acid; Glyoxylic acid; Hydrogen ion; Hydroxypyruvic acid; L-Idonate; NAD; NADH; NADP; NADPH

Gene Ontology
Function: binding; catalytic activity; cofactor binding; NAD or NADH binding; nucleotide binding; oxidoreductase activity; oxidoreductase activity, acting on CH-OH group of donors; oxidoreductase activity, acting on the CH-OH group of donors, NAD or NADP as acceptor
Process: metabolic process

References
PMID 9278503, PMID 16738553, PMID 9298646, PMID 11237876, PMID 8041620, PMID 9811658

Protein: Glyoxylate/hydroxypyruvate reductase B (ghrB, b3553, UniProt P37666); also called 2-ketoaldonate reductase, 2-ketogluconate reductase, 2KR